MNXR171452: reaction in the MetaNetX namespace

Reaction: a guanosine in RNA + S-adenosyl-L-methionine = an N(7)-methylguanosine in RNA + S-adenosyl-L-homocysteine
Not balanced or not checked.

The same reaction in each source database:
- Rhea 60164: a guanosine in RNA + S-adenosyl-L-methionine = an N(7)-methylguanosine in RNA + S-adenosyl-L-homocysteine
